# Amiloride Drug Metabolism Action Pathway (PW144710)

Organism: Homo sapiens
Category: Drug Action

## Compounds and other labels in the diagram
Amiloride